Organism: Homo sapiens

Regulation collected from pathway and interaction resources:
1. KAT8+MSL1+MSL2+MSL3 complex inhibits [this gene product] [SIGNOR; PMID 21726816]
2. PPM1G (Protein phosphatase 1G) acts on [this gene product] [DEPOD; PMID 17074886]
3. SLBP (Histone RNA hairpin-binding protein) activates [this gene product] [SIGNOR; PMID 19155325]
4. STK4 (Serine/threonine-protein kinase 4) acts on [this gene product] [dbPTM; PMID 12757711]
5. Signalling regulators without a cited paper, each acts on [this gene product]: AURKB [PhosphoSite]
6. FOXP3 (Forkhead box protein P3) regulates transcription of [this gene product] [HTRIdb; PMID 20554955]
7. Phosphorylation at Ser15 by STK4 [dbPTM; PMID 12757711]
8. Monoubiquitination at Lys35 by MSL3 [SIGNOR; PMID 21726816]; MSL1 [SIGNOR; PMID 21726816]; MSL2 [SIGNOR; PMID 21726816]; KAT8 [SIGNOR; PMID 21726816]
9. Phosphorylation at Ser79 by AURKB [PhosphoSite]
10. Phosphorylation at Tyr84 by AURKB [PhosphoSite]
11. Binding partners, no direction known: APP [HINT, InnateDB; PMID 21244100, 21832049]

Intercellular roles and location: ecm, intracellular

Target: H2BC14
Identifier: Q99879
Protein name: Histone H2B type 1-M